A drug

Properties:
- Component: Sulfur, dl-Camphor

Efficacy:
- Emollient

Name of this drug: Sulfur and camphor (JP19)
KEGG drug D04811

Classification:
- Therapeutic category of drugs in Japan > 2  Agents affecting individual organs > 26  Epidermides > 266  Emollients > 2669  Others
- Drugs listed in the Japanese Pharmacopoeia > Chemicals

Comment:
- Therapeutic category: 2669
- Product: D04811<JP>

Cross-references:
- PubChem: 17398180
